Sgsh (MGI:MGI:1350341)
GO-CAM causal activity model. Organism: Mus musculus.

Annotated activities:
- Sgsh acts causally upstream of or within heparan sulfate proteoglycan metabolic process [PMID 10818207]
- Sgsh has protein binding; input Sumf1 [PMID 15962010]
- Sgsh has protein binding; input Sumf2 [PMID 15962010]
- Sgsh has sulfuric ester hydrolase activity [PMID 10818207]
Other statements:
- Sgsh (located in lysosome) [PMID 10818207]